SSP2 (SGD:S000005768)
Organism: Saccharomyces cerevisiae S288C
Type: Gene Ontology causal activity model

Annotated activities:
- SSP2 acts in ascospore formation [PMID 17110477]
- SSP2 acts in ascospore wall assembly [PMID 12073037]
- SSP2 acts in positive regulation of protein autophosphorylation (input SMK1) [PMID 23207907]
Other statements:
- SSP2 (located in ascospore wall) [PMID 12073037]
- SSP2 (located in nucleus) [PMID 26928762]
- SSP2 (located in prospore membrane) [PMID 24390141]